m-Xylene (cpd04446) in ModelSEED biochemistry

formula C8H10, charge 0, mass 106.0; SMILES Cc1cccc(C)c1; InChIKey IVSZLXZYQVIEFR-UHFFFAOYSA-N

Synonyms: 1,3-Dimethylbenzene; 1,3-Dimethylbenzol; 1,3-Xylene; 1,3-dimethylbenzene; 1,3-xylene; 3-xylene; meta-xylene; m-Xylol

KEGG C07208; MetaCyc META-XYLENE; ChEBI 28488; BiGG m_xyl

Formed in:
- m-Xylene [outside] <=> m-Xylene [inside] (rxn12804)
Consumed in:
- NADH + O2 + H+ + m-Xylene => H2O + NAD + 3-methylbenzylalcohol (rxn03743, EC 1.14.15.-)
- O2 + m-Xylene + Reduced rubredoxin <=> H2O + 3-methylbenzylalcohol + Oxidized rubredoxin (rxn06924, EC 1.14.15.-)
- Fumarate + m-Xylene <=> (3-methylbenzyl)succinate (rxn25560)
- O2 + 2 H+ + m-Xylene + 2 Reduced-ferredoxins <=> H2O + 3-methylbenzylalcohol + 2 Oxidized-ferredoxins (rxn41439)
- O2 + 2 H+ + m-Xylene + 2 reduced [2Fe-2S]-[ferredoxin] <=> H2O + 3-methylbenzylalcohol + 2 oxidized [2Fe-2S]-[ferredoxin] (rxn53180)